a (3R,6S)-3-hydroxy-6-methyloctanoyl-[acp] (cpd48473) in ModelSEED biochemistry

formula C23H42N3O10PR2S, charge 0; SMILES *[NH2+][C@@H](COP(=O)([O-])OCC(C)(C)[C@@H](O)C(=O)NCCC(=O)NCCSC(=O)C[C@H](O)CC[C@@H](C)CC)C(*)=O

Synonyms: a (3R,6S)-3-hydroxy-6-methyloctanoyl-[acyl-carrier-protein]

MetaCyc 3-Hydroxy-6-Methyloctanoyl-ACPs

Consumed in:
- NADP + a (3R,6S)-3-hydroxy-6-methyloctanoyl-[acp] <=> NADPH + H+ + a (6S)-6-methyl-3-oxooctanoyl-[acp] (rxn57468)
- a (3R,6S)-3-hydroxy-6-methyloctanoyl-[acp] <=> H2O + a (2E,6S)-6-methyloct-2-enoyl-[acp] (rxn57747)